Pathway figure: Potential mechanisms of protein nitrosothiol formation and degradation
Paper: Mechanisms of S-nitrosothiol formation and selectivity in nitric oxide signaling. Brian C. Smith, et al. Curr Opin Chem Biol. ;16(5-6):498-506. PMC3518608, F1
Text mining of the figure suggests these Mus musculus genes: gs, Gs, Cbr1, sno

Caption: Potential mechanisms of protein nitrosothiol formation and degradation. Activation of nitric oxide synthases (NOS) results in NO production and auto-S-nitrosation. S-nitrosoglutathione (GSNO) or protein nitrosothiols can be generated from NO through either a transition metal catalyzed pathway, thiyl radical recombination, NO oxidation to N2O3, or transnitrosation with protein nitrosothiols such as NOS. Once formed, GSNO or S-nitrosated NOS can transfer nitrosothiols to other proteins through transnitrosation reactions. Degradation of nitrosothiols can occur through direct denitrosation of GSNO by the NAD(P)H-dependent enzymes GSNO reductase (GSNOR) or carbonyl reductase 1 (CBR1). Thioredoxin (Trx) can denitrosate protein nitrosothiols, a process that becomes catalytic through the activity of thioredoxin reductase (Trx).
